One subsystem of OptFlux repository model iAK692, a genome-scale metabolic model of an organism that the file does not name: 2 reactions.

1. Bicarbonate transport via diffusion (extracellular to periplasm)
   HCO3 [extra_organism] ⇌ HCO3- [cytosol]

Boundary reactions, extra_organism2, leaves the system: HCO3.

Subsystem: HCO3- entry